Curated chemical-gene interactions, Comparative Toxicogenomics Database
Organism: Homo sapiens

The compound results in increased expression of mRNA:
- F3, ICAM1, SOD2 (PMID 23114885)
- HMOX1, MMP2, MMP9 (PMID 24929186)
- S100A8, S100A9 (PMID 16677282)
- S100B (PMID 9788975)

The compound binds to protein:
- ADRA1A (PMID 8183249)
- ADRA1D (PMID 15493479)
- ADRB2 (PMID 24929186)
- SLC18A2 (PMID 7912402)

The compound affects the localization of protein:
- NFKB1, REL, RELA (PMID 23114885)

The compound results in increased expression of protein:
- S100A8, S100A9 (PMID 16677282)
- S100B (PMID 9788975)

The compound results in increased phosphorylation of protein:
- MYL1, PPP1R12A (PMID 37963515)

The compound results in decreased activity of protein:
- SLC18A2 (PMID 15475732)
- SLC6A2 (PMID 11082428)

The compound results in increased secretion of protein:
- CCL5 (PMID 16782692)

The compound affects the expression of mRNA:
- CNR1 (PMID 29650773)

The compound results in increased activity of protein:
- MMP9 (PMID 24929186)

The compound results in decreased expression of protein:
- SLC6A2 (PMID 11082428)

Interactions in context:
- the compound binds to and results in increased activity of ADRA1A protein (PMID 20030735)
- [the compound binds to and results in increased activity of ADRA1A protein] which results in increased abundance of Calcium (PMID 20030735)
- the compound inhibits the reaction [ADRA1A protein binds to Prazosin] (PMID 20030735)
- the compound binds to and results in increased activity of ADRA1B protein (PMID 20030735)
- [the compound binds to and results in increased activity of ADRA1B protein] which results in increased abundance of Calcium (PMID 20030735)
- the compound inhibits the reaction [ADRA1B protein binds to Prazosin] (PMID 20030735)
- the compound binds to and results in increased activity of ADRA1D protein (PMID 20030735)
- [the compound binds to and results in increased activity of ADRA1D protein] which results in increased abundance of Calcium (PMID 20030735)
- the compound inhibits the reaction [ADRA1D protein binds to Prazosin] (PMID 20030735)
- 1-(6-((3-methoxyestra-1,3,5(10)-trien-17-yl)amino)hexyl)-1H-pyrrole-2,5-dione inhibits the reaction [the compound binds to and results in increased activity of ADRA2A protein] (PMID 10742289)
- Brimonidine Tartrate inhibits the reaction [the compound binds to and results in increased activity of ADRA2A protein] (PMID 10742289)
- Dexmedetomidine inhibits the reaction [the compound binds to and results in increased activity of ADRA2A protein] (PMID 10742289)
- Doxazosin inhibits the reaction [the compound binds to and results in increased activity of ADRA2A protein] (PMID 10742289)
- the compound binds to and results in increased activity of ADRA2A protein (PMID 10742289, 20030735)
- [the compound binds to and results in increased activity of ADRA2A protein] which results in increased abundance of Calcium (PMID 20030735)
- the compound inhibits the reaction [ADRA2A protein binds to 2-methoxyidazoxan] (PMID 20030735)
- Prazosin inhibits the reaction [the compound binds to and results in increased activity of ADRA2A protein] (PMID 10742289)
- talipexole inhibits the reaction [the compound binds to and results in increased activity of ADRA2A protein] (PMID 10742289)
- Thapsigargin inhibits the reaction [the compound binds to and results in increased activity of ADRA2A protein] (PMID 10742289)
- Yohimbine inhibits the reaction [the compound binds to and results in increased activity of ADRA2A protein] (PMID 10742289)
- the compound binds to and results in increased activity of ADRA2B protein (PMID 20030735)
- [the compound binds to and results in increased activity of ADRA2B protein] which results in increased abundance of Calcium (PMID 20030735)
- the compound inhibits the reaction [ADRA2B protein binds to 2-methoxyidazoxan] (PMID 20030735)
- the compound binds to and results in increased activity of ADRA2C protein (PMID 20030735)
- [the compound binds to and results in increased activity of ADRA2C protein] which results in increased abundance of Calcium (PMID 20030735)
- the compound inhibits the reaction [ADRA2C protein binds to 2-methoxyidazoxan] (PMID 20030735)
- the compound binds to and results in increased activity of ADRB1 protein (PMID 10344530, 14730417, 17200720)
- [the compound binds to and results in increased activity of ADRB1 protein] which results in increased abundance of Cyclic AMP (PMID 14730417, 17200720)
- the compound inhibits the reaction [cyanopindolol binds to ADRB1 protein] (PMID 14730417)
- the compound inhibits the reaction [Iodocyanopindolol binds to ADRB1 protein] (PMID 8096834)
- the compound promotes the reaction [ADRB1 protein results in increased activity of GNAS protein] (PMID 17200720)
- Octopamine inhibits the reaction [the compound binds to ADRB1 protein] (PMID 10344530)
- Propranolol inhibits the reaction [the compound binds to and results in increased activity of ADRB1 protein] (PMID 17200720)
- the compound binds to and results in increased activity of ADRB2 protein (PMID 10344530, 14730417)
- [the compound binds to and results in increased activity of ADRB2 protein] which results in increased abundance of Cyclic AMP (PMID 14730417)
- the compound inhibits the reaction [cyanopindolol binds to ADRB2 protein] (PMID 14730417)
- Octopamine inhibits the reaction [the compound binds to ADRB2 protein] (PMID 10344530)
- Propranolol inhibits the reaction [the compound binds to ADRB2 protein] (PMID 24929186)
- quercetin 3-O-glucuronide inhibits the reaction [the compound binds to ADRB2 protein] (PMID 24929186)
- the compound binds to and results in increased activity of ADRB3 protein (PMID 14730417, 1682311)
- [the compound binds to and results in increased activity of ADRB3 protein] which results in increased abundance of Cyclic AMP (PMID 14730417)
- the compound inhibits the reaction [cyanopindolol binds to ADRB3 protein] (PMID 14730417)
- Octopamine inhibits the reaction [the compound binds to ADRB3 protein] (PMID 10344530)
- CALY protein results in increased secretion of the compound (PMID 30753204)
- Acetylcysteine inhibits the reaction [the compound results in increased activity of and results in increased cleavage of CASP3 protein] (PMID 17136323)
- the compound results in increased activity of and results in increased cleavage of CASP3 protein (PMID 17136323)
- Acetylcysteine inhibits the reaction [the compound results in increased activity of and results in increased cleavage of CASP7 protein] (PMID 17136323)
- the compound results in increased activity of and results in increased cleavage of CASP7 protein (PMID 17136323)
- Prazosin inhibits the reaction [the compound results in increased secretion of CCL5 protein] (PMID 16782692)
- COMT protein results in increased methylation of the compound (PMID 11160877)
- [Tolcapone results in decreased activity of COMT protein] which results in increased abundance of the compound (PMID 11248589)
- 3-(4-methylphenylsulfonyl)-2-propenenitrile inhibits the reaction [the compound results in increased secretion of CXCL8 protein] (PMID 16782692)
- Prazosin inhibits the reaction [the compound results in increased secretion of CXCL8 protein] (PMID 16782692)
- [the compound binds to and results in increased activity of DRD2 protein alternative form] which results in decreased transport of Calcium (PMID 8032591)
- Sulpiride inhibits the reaction [[the compound binds to and results in increased activity of DRD2 protein alternative form] which results in decreased transport of Calcium] (PMID 8032591)
- Acetylcysteine inhibits the reaction [the compound results in increased expression of F3 mRNA] (PMID 23114885)
- Ascorbic Acid inhibits the reaction [the compound results in increased expression of F3 mRNA] (PMID 23114885)
- the compound promotes the reaction [RELA protein binds to F3 promoter] (PMID 23114885)
- the compound promotes the reaction [REL protein binds to F3 promoter] (PMID 23114885)
- prolinedithiocarbamate inhibits the reaction [the compound results in increased expression of F3 mRNA] (PMID 23114885)
- RELA mutant form inhibits the reaction [the compound results in increased expression of F3 mRNA] (PMID 23114885)
- REL mutant form inhibits the reaction [the compound results in increased expression of F3 mRNA] (PMID 23114885)
- Vitamin E inhibits the reaction [the compound results in increased expression of F3 mRNA] (PMID 23114885)
- [the compound co-treated with Prazosin] results in decreased expression of FN1 protein (PMID 11821714)
- [the compound co-treated with Propranolol] results in increased expression of FN1 protein (PMID 11821714)
- Propranolol inhibits the reaction [the compound results in increased expression of HMOX1 mRNA] (PMID 24929186)
- quercetin 3-O-glucuronide inhibits the reaction [the compound results in increased expression of HMOX1 mRNA] (PMID 24929186)
- 4-(4-fluorophenyl)-2-(4-hydroxyphenyl)-5-(4-pyridyl)imidazole inhibits the reaction [the compound promotes the reaction [RELA protein binds to ICAM1 promoter]] (PMID 23114885)
- Acetylcysteine inhibits the reaction [the compound results in increased expression of ICAM1 mRNA] (PMID 23114885)
- Ascorbic Acid inhibits the reaction [the compound results in increased expression of ICAM1 mRNA] (PMID 23114885)
- bisindolylmaleimide I inhibits the reaction [the compound promotes the reaction [NFKB1 protein binds to ICAM1 promoter]] (PMID 23114885)
- bisindolylmaleimide I inhibits the reaction [the compound promotes the reaction [REL protein binds to ICAM1 promoter]] (PMID 23114885)
- NFKB1 mutant form inhibits the reaction [the compound results in increased expression of ICAM1 mRNA] (PMID 23114885)
- the compound promotes the reaction [NFKB1 protein binds to ICAM1 promoter] (PMID 23114885)
- the compound promotes the reaction [RELA protein binds to ICAM1 promoter] (PMID 23114885)
- the compound promotes the reaction [REL protein binds to ICAM1 promoter] (PMID 23114885)
- prolinedithiocarbamate inhibits the reaction [the compound results in increased expression of ICAM1 mRNA] (PMID 23114885)
- RELA mutant form inhibits the reaction [the compound results in increased expression of ICAM1 mRNA] (PMID 23114885)
- REL mutant form inhibits the reaction [the compound results in increased expression of ICAM1 mRNA] (PMID 23114885)
- Vitamin E inhibits the reaction [the compound results in increased expression of ICAM1 mRNA] (PMID 23114885)
- Wortmannin inhibits the reaction [the compound promotes the reaction [REL protein binds to ICAM1 promoter]] (PMID 23114885)
- the compound results in increased expression of and results in increased secretion of IL6 protein (PMID 18636164)
- sulforaphane inhibits the reaction [the compound results in increased expression of and results in increased secretion of IL6 protein] (PMID 18636164)
- MAOA protein results in increased metabolism of the compound (PMID 10647887)
- the compound inhibits the reaction [Estradiol results in decreased phosphorylation of MAPK1 protein] (PMID 15292328)
- the compound inhibits the reaction [Estradiol results in decreased phosphorylation of MAPK3 protein] (PMID 15292328)
- Propranolol inhibits the reaction [the compound results in increased expression of MMP2 mRNA] (PMID 24929186)
- quercetin 3-O-glucuronide inhibits the reaction [the compound results in increased expression of MMP2 mRNA] (PMID 24929186)
- SB 203580 inhibits the reaction [the compound results in increased expression of MMP2 mRNA] (PMID 24929186)
- N-(2-(4-bromocinnamylamino)ethyl)-5-isoquinolinesulfonamide inhibits the reaction [the compound results in increased expression of MMP9 mRNA] (PMID 24929186)
- Propranolol inhibits the reaction [the compound results in increased activity of MMP9 protein] (PMID 24929186)
- Propranolol inhibits the reaction [the compound results in increased expression of MMP9 mRNA] (PMID 24929186)
- quercetin 3-O-glucuronide inhibits the reaction [the compound results in increased activity of MMP9 protein] (PMID 24929186)
- quercetin 3-O-glucuronide inhibits the reaction [the compound results in increased expression of MMP9 mRNA] (PMID 24929186)
- SR 11302 inhibits the reaction [the compound results in increased expression of MMP9 mRNA] (PMID 24929186)
- tanshinone inhibits the reaction [the compound results in increased expression of MMP9 mRNA] (PMID 24929186)
- PRKD1 protein affects the reaction [the compound results in increased phosphorylation of MYL1 protein] (PMID 37963515)
- Acetylcysteine inhibits the reaction [the compound affects the localization of NFKB1 protein] (PMID 23114885)
- Ascorbic Acid inhibits the reaction [the compound affects the localization of NFKB1 protein] (PMID 23114885)
- bisindolylmaleimide I inhibits the reaction [the compound affects the localization of NFKB1 protein] (PMID 23114885)
- NFKB1 mutant form inhibits the reaction [the compound results in increased expression of SOD2 mRNA] (PMID 23114885)
- the compound affects the localization of [NFKB1 protein binds to RELA protein] (PMID 16782692)
- the compound promotes the reaction [[NFKB1 protein binds to RELA protein] which binds to SOD2 promoter] (PMID 23114885)
- the compound results in increased activity of [NFKB1 protein binds to RELA protein] (PMID 16782692)
- prolinedithiocarbamate inhibits the reaction [the compound affects the localization of NFKB1 protein] (PMID 23114885)
- Vitamin E inhibits the reaction [the compound affects the localization of NFKB1 protein] (PMID 23114885)
- NPPB affects the abundance of the compound (PMID 20339970)
- NPPB protein results in decreased abundance of the compound (PMID 16333235)
- NPY protein affects the susceptibility to the compound (PMID 15003356)
- PRKD1 protein affects the reaction [the compound results in increased phosphorylation of PPP1R12A protein] (PMID 37963515)
- Acetylcysteine inhibits the reaction [the compound affects the localization of REL protein] (PMID 23114885)
- Ascorbic Acid inhibits the reaction [the compound affects the localization of REL protein] (PMID 23114885)
- prolinedithiocarbamate inhibits the reaction [the compound affects the localization of REL protein] (PMID 23114885)
- Vitamin E inhibits the reaction [the compound affects the localization of REL protein] (PMID 23114885)
- Wortmannin inhibits the reaction [the compound affects the localization of REL protein] (PMID 23114885)
- 4-(4-fluorophenyl)-2-(4-hydroxyphenyl)-5-(4-pyridyl)imidazole inhibits the reaction [the compound affects the localization of RELA protein] (PMID 23114885)
- Acetylcysteine inhibits the reaction [the compound affects the localization of RELA protein] (PMID 23114885)
- Ascorbic Acid inhibits the reaction [the compound affects the localization of RELA protein] (PMID 23114885)
- prolinedithiocarbamate inhibits the reaction [the compound affects the localization of RELA protein] (PMID 23114885)
- RELA mutant form inhibits the reaction [the compound results in increased expression of SOD2 mRNA] (PMID 23114885)
- Vitamin E inhibits the reaction [the compound affects the localization of RELA protein] (PMID 23114885)
- S100B protein affects the susceptibility to the compound (PMID 9788975)
- the compound inhibits the reaction [SLC18A1 protein results in increased uptake of Serotonin] (PMID 8245983)
- SLC22A3 protein results in increased uptake of the compound (PMID 20858707)
- SLC29A4 protein results in increased uptake of the compound (PMID 20858707)
- N-Methyl-3,4-methylenedioxyamphetamine inhibits the reaction [SLC6A2 protein results in increased uptake of the compound] (PMID 30776375)
- the compound inhibits the reaction [nisoxetine binds to SLC6A2 protein] (PMID 11082428)
- SLC6A2 mutant form results in decreased uptake of the compound (PMID 11458707)
- SLC6A2 protein promotes the reaction [the compound results in increased activity of TAAR1 protein] (PMID 17234900)
- SLC6A2 protein results in increased uptake of the compound (PMID 30776375)
- SLC6A3 protein promotes the reaction [the compound results in increased activity of TAAR1 protein] (PMID 17234900)
- SLC6A3 protein results in increased uptake of the compound (PMID 17250655)
- SLC6A4 protein promotes the reaction [the compound results in increased activity of TAAR1 protein] (PMID 17234900)
- Acetylcysteine inhibits the reaction [the compound results in increased expression of SOD2 mRNA] (PMID 23114885)
- Ascorbic Acid inhibits the reaction [the compound results in increased expression of SOD2 mRNA] (PMID 23114885)
- prolinedithiocarbamate inhibits the reaction [the compound results in increased expression of SOD2 mRNA] (PMID 23114885)
- Vitamin E inhibits the reaction [the compound results in increased expression of SOD2 mRNA] (PMID 23114885)
- SULT1A3 protein results in increased sulfation of the compound (PMID 11181495)
- USF1 gene polymorphism promotes the reaction [the compound results in increased metabolism of Lipids] (PMID 15985485)
- USF1 protein affects the reaction [the compound results in increased metabolism of Lipids] (PMID 15985485)
- VDR protein results in increased abundance of the compound (PMID 27450565)

Effects on cell and tissue processes:
- the compound results in increased activation of GTPase activity, in Mammary Glands, Human, Cell Line, Tumor (PMID 24929186)
- quercetin 3-O-glucuronide inhibits the reaction [the compound results in increased activation of GTPase activity], in Mammary Glands, Human, Cell Line, Tumor (PMID 24929186)
- Lisinopril inhibits the reaction [the compound results in increased apoptotic process], in Pulmonary Alveoli, Epithelial Cells, Cell Line (PMID 11504689)
- the compound results in increased apoptotic process, in Pulmonary Alveoli, Epithelial Cells, Cell Line (PMID 11504689)
- Propranolol inhibits the reaction [the compound results in increased apoptotic process], in Pulmonary Alveoli, Epithelial Cells, Cell Line (PMID 11504689)
- Saralasin inhibits the reaction [the compound results in increased apoptotic process], in Pulmonary Alveoli, Epithelial Cells, Cell Line (PMID 11504689)
- CRT 0066101 inhibits the reaction [the compound results in increased artery smooth muscle contraction], in Aorta, Myocytes, Smooth Muscle, Cells, Cultured (PMID 37963515)
- the compound results in increased artery smooth muscle contraction, in Aorta, Myocytes, Smooth Muscle, Cells, Cultured (PMID 37963515)
- the compound results in increased calcium-mediated signaling, in Hepatic Stellate Cells, Cells, Cultured (PMID 16782692)
- Prazosin inhibits the reaction [the compound results in increased calcium-mediated signaling], in Hepatic Stellate Cells, Cells, Cultured (PMID 16782692)
- Propranolol inhibits the reaction [the compound results in increased calcium-mediated signaling], in Hepatic Stellate Cells, Cells, Cultured (PMID 16782692)
- the compound results in increased cAMP biosynthetic process, in Mammary Glands, Human, Cell Line, Tumor (PMID 24929186)
- Propranolol inhibits the reaction [the compound results in increased cAMP biosynthetic process], in Mammary Glands, Human, Cell Line, Tumor (PMID 24929186)
- quercetin 3-O-glucuronide inhibits the reaction [the compound results in increased cAMP biosynthetic process], in Mammary Glands, Human, Cell Line, Tumor (PMID 24929186)
- the compound results in increased cell population proliferation, in Pancreatic Ducts, Epithelial Cells, Cells, Cultured (PMID 18636164)
- sulforaphane inhibits the reaction [the compound results in increased cell population proliferation], in Pancreatic Ducts, Epithelial Cells, Cells, Cultured (PMID 18636164)
- the compound affects cellular calcium ion homeostasis, in Aorta, Myocytes, Smooth Muscle, Cells, Cultured (PMID 37963515)
- [the compound affects cellular calcium ion homeostasis] which results in increased abundance of Calcium, in Aorta, Myocytes, Smooth Muscle, Cells, Cultured (PMID 37963515)
- the compound results in increased glucose import, in Adipocytes, Brown, Cell Line (PMID 29650773)
- Rimonabant promotes the reaction [the compound results in increased glucose import], in Adipocytes, Brown, Cell Line (PMID 29650773)
- the compound results in increased glycerol transmembrane transport, in Adipose Tissue, Brown, Cells, Cultured (PMID 27247380)
- the compound results in decreased leukocyte chemotaxis, in Neutrophils, Cells, Cultured (PMID 3669109)
- Clofibrate inhibits the reaction [the compound results in increased lipid catabolic process], in Adipose Tissue (PMID 1019147)
- Clofibrate inhibits the reaction [the compound results in increased lipid catabolic process], in Subcutaneous Fat (PMID 162783)
- Ethinyl Estradiol inhibits the reaction [the compound results in increased lipid catabolic process], in Abdomen, Adipose Tissue (PMID 2116375)
- Gemfibrozil inhibits the reaction [the compound results in increased lipid catabolic process], in Adipose Tissue (PMID 1019147)
- Halothane promotes the reaction [the compound results in increased lipid catabolic process], in Adipose Tissue (PMID 998152)
- the compound results in decreased lipid catabolic process, in Mesenchymal Stem Cells, Adipocytes (PMID 16077714)
- the compound results in increased lipid catabolic process, in Adipose Tissue (PMID 1019147, 998152)
- the compound results in increased lipid catabolic process, in Adipocytes (PMID 16077714)
- the compound results in increased lipid catabolic process, in Adipocytes, White (PMID 10344530)
- the compound results in increased lipid catabolic process, in Abdomen, Adipose Tissue (PMID 2116375)
- the compound results in increased lipid catabolic process (PMID 2656157)
- the compound results in increased lipid catabolic process, in Abdomen, Adipocytes (PMID 2777199)
- the compound results in increased lipid catabolic process, in Subcutaneous Fat (PMID 162783)
- Yohimbine inhibits the reaction [the compound results in decreased lipid catabolic process], in Mesenchymal Stem Cells, Adipocytes (PMID 16077714)
- the compound inhibits the reaction [Amino Acids, Peptides, and Proteins results in increased lymphocyte activation], in Blood, Lymphocytes (PMID 7558147)
- [bisphenol F affects metabolic process] which affects the abundance of the compound, in Colon (PMID 34774955)
- the compound results in increased negative regulation of ion transmembrane transporter activity, in Astrocytes, Cells, Cultured (PMID 12485400)
- [the compound results in increased negative regulation of ion transmembrane transporter activity] which results in decreased uptake of 1-Methyl-4-phenylpyridinium, in Astrocytes, Cells, Cultured (PMID 12485400)
- [Clioquinol affects norepinephrine metabolic process] which results in decreased abundance of the compound, in Neurons, Cell Line, Tumor, Intracellular Space (PMID 33034664)
- the compound results in increased positive regulation of ERK1 and ERK2 cascade, in Mammary Glands, Human, Cell Line, Tumor (PMID 24929186)
- Propranolol inhibits the reaction [the compound results in increased positive regulation of ERK1 and ERK2 cascade], in Mammary Glands, Human, Cell Line, Tumor (PMID 24929186)
- quercetin 3-O-glucuronide inhibits the reaction [the compound results in increased positive regulation of ERK1 and ERK2 cascade], in Mammary Glands, Human, Cell Line, Tumor (PMID 24929186)
- the compound results in increased positive regulation of p38MAPK cascade, in Mammary Glands, Human, Cell Line, Tumor (PMID 24929186)
- Propranolol inhibits the reaction [the compound results in increased positive regulation of p38MAPK cascade], in Mammary Glands, Human, Cell Line, Tumor (PMID 24929186)
- quercetin 3-O-glucuronide inhibits the reaction [the compound results in increased positive regulation of p38MAPK cascade], in Mammary Glands, Human, Cell Line, Tumor (PMID 24929186)
- the compound results in increased positive regulation of reactive oxygen species biosynthetic process, in Mammary Glands, Human, Cell Line, Tumor (PMID 24929186)
- Propranolol inhibits the reaction [the compound results in increased positive regulation of reactive oxygen species biosynthetic process], in Mammary Glands, Human, Cell Line, Tumor (PMID 24929186)
- quercetin 3-O-glucuronide inhibits the reaction [the compound results in increased positive regulation of reactive oxygen species biosynthetic process], in Mammary Glands, Human, Cell Line, Tumor (PMID 24929186)
- [the compound co-treated with Dobutamine] results in increased positive regulation of urine volume, in Urine (PMID 21037469)
- [the compound co-treated with NPPA protein] results in increased positive regulation of urine volume, in Urine (PMID 1533201)
- arotinolol inhibits the reaction [the compound results in increased regulation of blood pressure], in Cardiovascular System (PMID 6200619)
- [Epinephrine co-treated with Atropine co-treated with the compound] results in increased regulation of blood pressure, in Cardiovascular System (PMID 16803915)
- Indapamide inhibits the reaction [the compound results in increased regulation of blood pressure], in Cardiovascular System (PMID 6352188)
- Labetalol inhibits the reaction [the compound results in increased regulation of blood pressure], in Cardiovascular System (PMID 627129)
- [Lidocaine co-treated with the compound] results in increased regulation of blood pressure, in Cardiovascular System (PMID 10905571, 1422288)
- the compound affects regulation of blood pressure, in Blood Vessels (PMID 21519229, 7665751)
- [the compound co-treated with Dopamine] results in increased regulation of blood pressure, in Blood Vessels (PMID 15518130)
- [the compound co-treated with Milrinone] results in increased regulation of blood pressure, in Blood Vessels (PMID 12440615)
- the compound promotes the reaction [Nitroprusside results in decreased regulation of blood pressure], in Arteries (PMID 2737725)
- the compound results in decreased regulation of blood pressure, in Blood Vessels (PMID 26372)
- the compound results in increased regulation of blood pressure, in Cardiovascular System (PMID 540463, 6200619, 627129)
- the compound results in increased regulation of blood pressure, in Blood Vessels (PMID 10075057, 1039254, 10570779)
- the compound results in increased regulation of blood pressure, in Arteries (PMID 16505658, 19235524, 21336124)
- NPPA protein inhibits the reaction [the compound results in increased regulation of blood pressure], in Blood Vessels (PMID 1533201)
- [Lidocaine co-treated with the compound] results in decreased regulation of heart rate, in Heart (PMID 1422288)
- [the compound co-treated with Dobutamine] results in decreased regulation of heart rate, in Heart (PMID 21037469)
- the compound results in increased regulation of heart rate, in Heart (PMID 2747604)
- Amlodipine inhibits the reaction [the compound results in increased vasoconstriction], in Radial Artery (PMID 10800790)
- Diltiazem promotes the reaction [the compound results in increased vasoconstriction], in Forearm, Blood Vessels (PMID 2053555)
- Doxazosin inhibits the reaction [the compound results in increased vasoconstriction], in Forearm, Blood Vessels (PMID 2856814)
- Losartan promotes the reaction [the compound results in increased vasoconstriction], in Forearm, Blood Vessels (PMID 17186003)
- Nicardipine inhibits the reaction [the compound results in increased vasoconstriction], in Forearm, Blood Vessels (PMID 2053555)
- Nifedipine inhibits the reaction [the compound results in increased vasoconstriction], in Radial Artery (PMID 10800790)
- the compound results in increased vasoconstriction, in Fingers, Blood Vessels (PMID 6117377)
- the compound results in increased vasoconstriction, in Forearm, Blood Vessels (PMID 17186003, 2053555, 2856814)
- the compound results in increased vasoconstriction, in Radial Artery (PMID 10800790)
- the compound results in increased vasoconstriction, in Omentum, Blood Vessels (PMID 12765893)
- the compound results in increased vasoconstriction, in Blood Vessels (PMID 16505658, 9613798, 9667295)
- Phentolamine inhibits the reaction [the compound results in increased vasoconstriction], in Blood Vessels (PMID 9613798)
- Sevoflurane inhibits the reaction [the compound results in increased vasoconstriction], in Omentum, Arteries (PMID 12765893)
- Yohimbine inhibits the reaction [the compound results in increased vasoconstriction], in Forearm, Blood Vessels (PMID 2856814)

Compound: Norepinephrine (MeSH D009638)
